Possible Homo sapiens genes, matched automatically to the figure's text: EGFR, FLT3, GRB2, BRAF, MTOR, MAP4, MAP2, MITF, CR1, CR2

Caption: B-Raf protein and signaling pathways. The B-Raf protein and its related signaling pathway are shown along with potential targets for treatment. A) The PI3K/AKT/mTOR and Ras/Raf/MAPK signaling pathways are shown along with potential targets. B) The structural domains of the B-Raf isoforms are shown. The position of the V600E mutation is indicated (arrow).
Paper: B-Raf and the inhibitors: from bench to bedside. Tiangui Huang, et al. J Hematol Oncol. 2013;6:30-30. PMC3646677, Figure 1
Pathway figure: B-Raf protein and signaling pathways
